Text mining of the figure suggests these Homo sapiens genes: SNAR-E, TH, UBB, PLD2, RAB35
Text mining of the figure suggests these Mus musculus genes: Th, Ubb, Pld2, Rab35

Caption: Biogenesis and secretion of exosomes. Schematic representation of exosome formation and release in the extracellular space. (1) Exosomes are produced as ILVs by inward budding of the endosomal membrane and accumulate in the lumen of the endosome. (2) Several mechanisms are involved in the biogenesis of exosomes such as ESCRT protein-, lipid-raft- and tetraspanin microdomain-dependent pathways. Whether one or multiple pathways are required simultaneously by one population of MVBs, or if each pathway is specific to one population of MVB, is still not clear. ESCRT-dependent pathways: (A) the most described mechanism involved in the biogenesis of exosomes is the ESCRT-dependent pathway requiring proteins of the ESCRT family. Specific transmembrane ubiquitinated cargo is recruited and clustered at the MVB membrane by the ESCRT-0 complex, subsequently binding to the ESCRT-I structure. The ESCRT-II complex is activated and together with ESCRT-I will create and/or stabilize the vesicle neck. Finally, ESCRT-III and its associated proteins will drive neck constriction. (B) The second ESCRT-dependent biogenesis pathway is the syntenin/ALIX pathway. The formation of syndecan-enriched microdomains leads to syndecan cleavage and the formation of syntenin/syndecan complexes that interact with ALIX. The syntenin–syndecan–ALIX complex then favours the recruitment of the ESCRT-III complex to support the MVB membrane curvature and abscission. ESCRT-independent pathways: (C) Ceramide- and phosphatidic acid-dependent pathways are based on the formation of lipid-rafts where sphingomyelin is converted to ceramide or phosphatidylcholine is converted to phosphatidic acid. The ceramide- and phosphatidic acid-enriched rafts induce the inward curvature of the MVB membrane. (D) Similarly, tetraspanin-enriched microdomains can induce a negative curvature in the MVB membrane. (3) MVBs will either fuse with lysosomes for degradation or with the plasma membrane, which will consequently release exosomes into the extracellular space (4). Several proteins have been identified in the transport and fusion of the MVB to the plasma membrane, such as proteins from the Rab protein family and SNARE complexes.
Paper: Exosomes in Ageing and Motor Neurone Disease: Biogenesis, Uptake Mechanisms, Modifications in Disease and Uses in the Development of Biomarkers and Therapeutics. Ekene Anakor, et al. Cells. 2021 Nov;10(11):2930. PMC8616058, F1
Pathway figure: Exosomes in Ageing and Motor Neurone Disease: Biogenesis, Uptake Mechanisms, Modifications in Disease and Uses in the Development of Biomarkers and Therapeutics
